Organism: Homo sapiens

Regulation collected from pathway and interaction resources:
- AURKA (Aurora kinase A) acts on [this gene product] [HPRD, PhosphoPoint, PhosphoSite, Sparser, iPTMnet; PMID 14602875, 17129782, 25268173, 25987563, 26166783, 29142109, 29187526, 30409912, 32027339, 33988677, 31872801]
- NEK2 (Serine/threonine-protein kinase Nek2) activates [this gene product] [HINT, HPRD, HPRD-phos, Lit-BM-17, PhosphoNetworks, PhosphoPoint, PhosphoSite, REACH, RLIMS-P, SIGNOR, SPIKE, Sparser, Wang, dbPTM, iPTMnet, phosphoELM; PMID 12386167, 9295362, 21900206, 18297113, 21832156, 24662830, 26595804, 27764815, 22655255, 27019372, 19228686]
- AURKB (Aurora kinase B) inhibits (majority of sources) or activates [this gene product] [HPRD, KEGG-MEDICUS, PhosphoSite, RLIMS-P, SIGNOR, Wang, iPTMnet, phosphoELM; PMID 14602875, 20471944, 23569217]
- E2F4 (Transcription factor E2F4) inhibits [this gene product] [ACSN, SPIKE; PMID 16135806, 18319725]
- NEK1 (Serine/threonine-protein kinase Nek1) acts on [this gene product] [HPRD, PhosphoPoint, PhosphoSite, iPTMnet, phosphoELM; PMID 12386167]
- AR (Androgen receptor) regulates transcription of [this gene product] [HTRIdb; PMID 20610535]
- ATF4 (Cyclic AMP-dependent transcription factor ATF-4) induces transcription of [this gene product] [GEREDB, TRRUST, DoRothEA confidence D; PMID 17822787]
- CREB1 (Cyclic AMP-responsive element-binding protein 1) induces transcription of [this gene product] [GEREDB, TRRUST, DoRothEA confidence D; PMID 17822787]
- E2F4 (Transcription factor E2F4) induces transcription of [this gene product] [DoRothEA-A, ENCODE-proximal, HTRIdb, PAZAR, RegNetwork, TRED, DoRothEA confidence A; PMID 17531812]
- FOXP3 (Forkhead box protein P3) regulates transcription of [this gene product] [HTRIdb; PMID 20554955]
- Transcription factors without a cited paper, each regulates transcription of [this gene product]: E2F1 [ARACNe-GTEx, JASPAR, RegNetwork, TRED, DoRothEA confidence B]
- Phosphorylation at Ser5 by AURKB [PhosphoSite, RLIMS-P, SIGNOR; PMID 20471944, 23569217]
- Phosphorylation at Ser15 by AURKB [PhosphoSite, SIGNOR; PMID 20471944]
- Phosphorylation at Ser44 by AURKB [PhosphoSite, SIGNOR; PMID 20471944]; AURKA [PhosphoSite]
- Phosphorylation at Thr49 by AURKB [PhosphoSite]
- Phosphorylation at Ser55 by AURKA [PhosphoSite, Sparser; PMID 33988677]; AURKB [HPRD, PhosphoSite, phosphoELM]
- Phosphorylation at Ser69 by AURKA [PhosphoSite, Sparser; PMID 31872801, 33988677]; AURKB [HPRD, PhosphoSite]
- Phosphorylation at Ser165 by NEK2 [HPRD, KEA, PhosphoNetworks, PhosphoSite, REACH, RLIMS-P, SIGNOR, Sparser, dbPTM, phosphoELM; PMID 12386167, 18297113, 21832156, 22655255, 24662830, 27019372, 27764815]; NEK1 [HPRD, KEA, PhosphoSite, phosphoELM; PMID 12386167]
- Binding partners, no direction known: AMOTL2 [HPRD, IntAct, SPIKE; PMID 16189514, 29892012, 31515488]; ATF4 [HuRI, InnateDB, IntAct; PMID 25416956, 29892012, 31515488, 32296183]; BLOC1S6 [HPRD, SPIKE; PMID 16189514]; CALCOCO1 [HINT, HPRD, IntAct, SPIKE; PMID 33961781, 16189514, 25416956, 16713569]; CCHCR1 [HuRI, IntAct; PMID 25416956, 32296183]; CENPH [HINT, HuRI, IntAct, SPIKE; PMID 15713649, 33961781, 32296183, 17145710]; EPS15L1 [HINT, HuRI; PMID 33961781]; FAM9C [HINT, HuRI, IntAct; PMID 33961781, 32296183]; HGS [HuRI, IntAct; PMID 25416956, 32296183]; HIP1R [HINT, HuRI; PMID 33961781]; KLHL12 [HPRD, SPIKE; PMID 16189514, 16713569]; KNL1 [HINT, Lit-BM-17; PMID 21199919, 26496610, 33961781]; MAD1L1 [HPRD, SPIKE; PMID 12351790, 16713569]; MAD2L1 [HPRD, SPIKE; PMID 12351790, 16189514]; MIS12 [HINT, HPRD; PMID 15502821, 26496610, 33961781, 35271311]; [this gene product] [HINT, HPRD, Lit-BM-17; PMID 14602875, 20944740, 9295362, 20360068]; NUF2 [BioGRID, HINT, HPRD, IntAct, Lit-BM-17, SPIKE; PMID 36883282, 14602875, 14699129, 15961401, 17129783, 20944740, 26496610, 33961781, 35271311, 25416956, 20360068]; PSMC2 [HPRD, Lit-BM-17; PMID 9295362]; RB1 [ELM, HPRD, SPIKE; PMID 10779342, 18455984, 10409732, 16189514]; RUFY4 [HINT, HuRI, IntAct; PMID 33961781, 25416956, 29892012, 32296183]; SGF29 [HINT, HuRI, IntAct; PMID 33961781, 25416956, 32296183]; SPC24 [HINT, SPIKE; PMID 14699129, 15961401, 26496610, 33961781, 17145710]; SPC25 [HINT, HPRD, IntAct, SPIKE; PMID 14699129, 15961401, 33961781, 25416956, 17145710]; TFIP11 [HuRI, IntAct; PMID 25416956, 32296183]; TNIP1 [HuRI, IntAct; PMID 25416956, 29892012, 31515488, 32296183]; TOM1L1 [HPRD, SPIKE; PMID 16169070]; USHBP1 [HPRD, HuRI, IntAct, SPIKE; PMID 16189514, 32296183, 16713569]; WASHC3 [HuRI, IntAct; PMID 16189514, 25416956, 29892012, 31515488, 32296183]; ZWINT [HINT, HPRD, IntAct, SPIKE; PMID 16732327, 26496610, 33961781, 25416956, 17145710]

Intercellular roles and location: intracellular

Target: NDC80
Identifier: O14777
Protein name: Kinetochore protein NDC80 homolog